Automatic matches of the figure's words to Homo sapiens gene names (unchecked): CDKN1A, CDKN2B, CDC6, CDC25A, AURKB, CDC20, CCNE2, TYMS, TOP2A, TK1, POLE2, E2F2, POLE, CCNA2, DDIT3, DDIT4, CDK2, CDC25C, CDK1, CCNB1, CCNB2

Caption: From cDNA microarray, heat map, and qRT-PCR analyses, genes involved at different phases of the cell cycle including the G1/S transition, and progression through S- G2- and M- phases, are shown. The genes identified include CDK inhibitors, members of the CDK and CDC families, cyclins, genes involved in DNA replication and repair, and genes that regulate the mitotic spindle, and involve 5 of the 12 common signaling pathways determined by IPA analysis. Red: Up-regulated genes. Green: Down-regulated genes. Light shade→dark shade, increasing differential expression.
Paper: cDNA Microarray Gene Expression Profiling of Hedgehog Signaling Pathway Inhibition in Human Colon Cancer Cells. Ting Shi, et al. PLoS One. 2010;5(10):e13054. PMC2948497, Figure 6
Pathway figure: cDNA Microarray Gene Expression Profiling of Hedgehog Signaling Pathway Inhibition in Human Colon Cancer Cells
